Pathway: L-valine biosynthesis
Organism: Neisseria meningitidis serogroup B (strain ATCC BAA-335 / MC58)

Class: Amino-acid biosynthesis

Sub-pathway: L-valine from pyruvate
Step 2 of 4: Ketol-acid reductoisomerase (NADP(+)), gene ilvC (NMB1574), UniProt Q9JYI2, EC 1.1.1.86
  (2R)-2,3-dihydroxy-3-methylbutanoate + NADP(+) = (2S)-2-acetolactate + NADPH + H(+) [RHEA:22068]
  (2R,3R)-2,3-dihydroxy-3-methylpentanoate + NADP(+) = (S)-2-ethyl-2-hydroxy-3-oxobutanoate + NADPH + H(+) [RHEA:13493]
  Cofactors: Mg(2+)
  Evidence for the pathway: by sequence model
Step 3 of 4: Dihydroxy-acid dehydratase, gene ilvD1 (NMB1150), UniProt Q9JS61, EC 4.2.1.9
  (2R)-2,3-dihydroxy-3-methylbutanoate => 3-methyl-2-oxobutanoate + H2O [RHEA:24809]
  (2R,3R)-2,3-dihydroxy-3-methylpentanoate => (S)-3-methyl-2-oxopentanoate + H2O [RHEA:27694]
  Cofactors: [2Fe-2S] cluster, Mg(2+)
  Evidence for the pathway: by sequence model
